MNXR170423: reaction in the MetaNetX namespace

Reaction: H(+) + CoA + (3S)-3-hydroxypentanoate = (3S)-3-hydroxypentanoyl-CoA + H2O
Mass and charge balanced.

The same reaction in each source database:
- Rhea 55096: (3S)-3-hydroxypentanoyl-CoA + H2O = (3S)-3-hydroxypentanoate + CoA + H(+)
